Rln3
Organism: Mus musculus
Protein name: Relaxin-3

Receptors in cell-cell communication lists:
Rxfp4 (Relaxin-3 receptor 2): listed by Baccin 2020, Cain 2020, CellChatDB v2, CellTalkDB, ConnectomeDB2025, LIANA mouse consensus, NicheNet v1, OmniPath ligrecextra, Skelly 2018, Yuzwa 2016; RLN signalling; secreted signaling; KEGG: mmu04080; inferred from the human pair; stimulation; secreted ligand; curators' verdict: not expressed; PMID 14522967, 15367576, 18582868, 27888281, 15525639, 24802387, 25761609, 17606621, 31780677
Rxfp1 (Relaxin receptor 1): listed by Baccin 2020, Cain 2020, CellChatDB v2, CellTalkDB, ConnectomeDB2025, LIANA mouse consensus, NicheNet v1, Skelly 2018, Yuzwa 2016; RLN signalling; secreted signaling; KEGG: mmu04080; inferred from the human pair; secreted ligand; curators' verdict: not expressed; PMID 25761609, 12506116, 16411781, 15649866, 14522968
Rxfp2 (Relaxin receptor 2): listed by Baccin 2020, Cain 2020, CellChatDB v2, CellTalkDB, ConnectomeDB2025, LIANA mouse consensus, NicheNet v1, OmniPath ligrecextra, Skelly 2018; RLN signalling; secreted signaling; KEGG: mmu04080; inferred from the human pair; stimulation; secreted ligand; curators' verdict: not expressed; PMID 16411781
Rxfp3 (Relaxin-3 receptor 1): listed by Baccin 2020, Cain 2020, CellChatDB v2, CellTalkDB, ConnectomeDB2025, LIANA mouse consensus, NicheNet v1, OmniPath ligrecextra, Skelly 2018; RLN signalling; secreted signaling; KEGG: mmu04080; inferred from the human pair; stimulation; secreted ligand; curators' verdict: not expressed; PMID 27245781, 15367576, 20159943, 14522968, 18434306, 22257012, 25761609, 24615237, 24641548, 17351017
Adra2a (Alpha-2A adrenergic receptor): listed by LIANA mouse consensus, NicheNet v1, OmniPath ligrecextra; predicted; PMID 32196115
Adrb2 (Beta-2 adrenergic receptor): listed by LIANA mouse consensus, NicheNet v1, OmniPath ligrecextra; predicted; PMID 32196115
Adrb3 (Beta-3 adrenergic receptor): listed by LIANA mouse consensus, NicheNet v1, OmniPath ligrecextra; predicted; PMID 32196115
Gpr20 (G protein-coupled receptor 20): listed by LIANA mouse consensus, NicheNet v1, OmniPath ligrecextra; predicted; PMID 32196115
Mtnr1a (Melatonin receptor type 1A): listed by LIANA mouse consensus, NicheNet v1, OmniPath ligrecextra; predicted; PMID 32196115
Pth1r (Parathyroid hormone/parathyroid hormone-related peptide receptor): listed by LIANA mouse consensus, NicheNet v1, OmniPath ligrecextra; predicted; PMID 32196115
Ramp2 (Receptor activity-modifying protein 2): listed by LIANA mouse consensus, NicheNet v1, OmniPath ligrecextra; predicted; PMID 32196115
Ramp3 (Receptor activity-modifying protein 3): listed by LIANA mouse consensus, NicheNet v1, OmniPath ligrecextra; predicted; PMID 32196115
Tshr (Thyrotropin receptor): listed by LIANA mouse consensus, NicheNet v1, OmniPath ligrecextra; predicted; PMID 32196115
Vipr1 (Vasoactive intestinal polypeptide receptor 1): listed by LIANA mouse consensus, NicheNet v1, OmniPath ligrecextra; predicted; PMID 32196115
Adcyap1r1 (Pituitary adenylate cyclase-activating polypeptide type I receptor): listed by LIANA mouse consensus, NicheNet v1; predicted
Gpr84 (G protein-coupled receptor 84): listed by LIANA mouse consensus, NicheNet v1; predicted
Grm7 (Metabotropic glutamate receptor 7): listed by LIANA mouse consensus, NicheNet v1; predicted
A0A0R4J100: listed by OmniPath ligrecextra; PMID 32196115
Ackr3 (Atypical chemokine receptor 3): listed by NicheNet v1; predicted
Adora1 (Adenosine receptor A1): listed by NicheNet v1; predicted
Adora2a (Adenosine receptor A2a): listed by NicheNet v1; predicted
Adora2b (Adenosine receptor A2b): listed by NicheNet v1; predicted
Adora3 (Adenosine receptor A3): listed by NicheNet v1; predicted
Adra2b (Alpha-2B adrenergic receptor): listed by NicheNet v1; predicted
Adra2c (Alpha-2C adrenergic receptor): listed by NicheNet v1; predicted
Adrb1 (Beta-1 adrenergic receptor): listed by NicheNet v1; predicted
Agtr2 (Type-2 angiotensin II receptor): listed by NicheNet v1; predicted
Aplnr (Apelin receptor): listed by NicheNet v1; predicted
Avpr2 (Vasopressin V2 receptor): listed by NicheNet v1; predicted
Bdkrb1 (B1 bradykinin receptor): listed by NicheNet v1; predicted
Bdkrb2 (B2 bradykinin receptor): listed by NicheNet v1; predicted
C3ar1 (C3a anaphylatoxin chemotactic receptor): listed by NicheNet v1; predicted
C5ar1 (C5a anaphylatoxin chemotactic receptor 1): listed by NicheNet v1; predicted
Calcr (Calcitonin receptor): listed by NicheNet v1; predicted
Calcrl (Calcitonin gene-related peptide type 1 receptor): listed by NicheNet v1; predicted
Casr (Extracellular calcium-sensing receptor): listed by NicheNet v1; predicted
Ccr1 (C-C chemokine receptor type 1): listed by NicheNet v1; predicted
Ccr10 (C-C chemokine receptor type 10): listed by NicheNet v1; predicted
Ccr2 (C-C chemokine receptor type 2): listed by NicheNet v1; predicted
Ccr3 (Probable C-C chemokine receptor type 3): listed by NicheNet v1; predicted
Ccr4 (C-C chemokine receptor type 4): listed by NicheNet v1; predicted
Ccr5 (C-C chemokine receptor type 5): listed by NicheNet v1; predicted
Ccr6 (C-C chemokine receptor type 6): listed by NicheNet v1; predicted
Ccr7 (C-C chemokine receptor type 7): listed by NicheNet v1; predicted
Ccr8 (C-C chemokine receptor type 8): listed by NicheNet v1; predicted
Ccr9 (C-C chemokine receptor type 9): listed by NicheNet v1; predicted
Chrm2 (Muscarinic acetylcholine receptor M2): listed by NicheNet v1; predicted
Chrm4 (Muscarinic acetylcholine receptor M4): listed by NicheNet v1; predicted
Cnr1 (Cannabinoid receptor 1): listed by NicheNet v1; predicted
Cnr2 (Cannabinoid receptor 2): listed by NicheNet v1; predicted
Crhr1 (Corticotropin-releasing hormone receptor 1): listed by NicheNet v1; predicted
Crhr2 (Corticotropin-releasing hormone receptor 2): listed by NicheNet v1; predicted
Cxcr1 (C-X-C chemokine receptor type 1): listed by NicheNet v1; predicted
Cxcr2 (C-X-C chemokine receptor type 2): listed by NicheNet v1; predicted
Cxcr3 (C-X-C chemokine receptor type 3): listed by NicheNet v1; predicted
Cxcr4 (C-X-C chemokine receptor type 4): listed by NicheNet v1; predicted
Cxcr5 (C-X-C chemokine receptor type 5): listed by NicheNet v1; predicted
Cxcr6 (C-X-C chemokine receptor type 6): listed by NicheNet v1; predicted
Drd1 (Dopamine receptor D1): listed by NicheNet v1; predicted
Drd2 (Dopamine receptor D2): listed by NicheNet v1; predicted
Drd3 (Dopamine receptor D3): listed by NicheNet v1; predicted
Drd4 (Dopamine receptor D4): listed by NicheNet v1; predicted
Drd5 (Dopamine receptor D5): listed by NicheNet v1; predicted
Fpr1 (N-formyl peptide receptor 1): listed by NicheNet v1; predicted
Fpr2 (Formyl peptide receptor 2): listed by NicheNet v1; predicted
Fshr (Follicle-stimulating hormone receptor): listed by NicheNet v1; predicted
G5E8D5: listed by OmniPath ligrecextra; PMID 32196115
Gabbr1 (Gamma-aminobutyric acid type B receptor subunit 1): listed by NicheNet v1; predicted
Gabbr2 (Gamma-aminobutyric acid type B receptor subunit 2): listed by NicheNet v1; predicted
Galr1 (Galanin receptor type 1): listed by NicheNet v1; predicted
Galr2 (Galanin receptor type 2): listed by NicheNet v1; predicted
Galr3 (Galanin receptor type 3): listed by NicheNet v1; predicted
Gcgr (Glucagon receptor): listed by NicheNet v1; predicted
Ghrhr (Growth hormone-releasing hormone receptor): listed by NicheNet v1; predicted
Gipr (Gastric inhibitory polypeptide receptor): listed by NicheNet v1; predicted
Glp1r (Glucagon-like peptide 1 receptor): listed by NicheNet v1; predicted
Glp2r (Glucagon-like peptide 2 receptor): listed by NicheNet v1; predicted
Gpbar1 (G protein-coupled bile acid receptor 1): listed by NicheNet v1; predicted
Gper1 (G protein-coupled estrogen receptor 1): listed by NicheNet v1; predicted
Gpr135 (G protein-coupled receptor 135): listed by ConnectomeDB2025; inferred from the human pair; PMID 14522968
Gpr15 (G protein-coupled receptor 15): listed by NicheNet v1; predicted
Gpr150 (Probable G protein-coupled receptor 150): listed by NicheNet v1; predicted
Gpr17 (Uracil nucleotide/cysteinyl leukotriene receptor): listed by NicheNet v1; predicted
Gpr176 (G protein-coupled receptor 176): listed by NicheNet v1; predicted
Gpr18 (N-arachidonyl glycine receptor): listed by NicheNet v1; predicted
Gpr25 (C-X-C chemokine receptor GPR25): listed by NicheNet v1; predicted
Gpr27 (Probable G protein-coupled receptor 27): listed by NicheNet v1; predicted
Gpr45 (Protein carrier GPR45): listed by NicheNet v1; predicted
Gpr55 (G protein-coupled receptor 55): listed by NicheNet v1; predicted
Gpr83 (G protein-coupled receptor 83): listed by NicheNet v1; predicted
Grm2 (Metabotropic glutamate receptor 2): listed by NicheNet v1; predicted
Grm3 (Metabotropic glutamate receptor 3): listed by NicheNet v1; predicted
Grm4 (Metabotropic glutamate receptor 4): listed by NicheNet v1; predicted
Grm6 (Metabotropic glutamate receptor 6): listed by NicheNet v1; predicted
Grm8 (Metabotropic glutamate receptor 8): listed by NicheNet v1; predicted
Hcar1 (Hydroxycarboxylic acid receptor 1): listed by NicheNet v1; predicted
Hcar2 (Hydroxycarboxylic acid receptor 2): listed by NicheNet v1; predicted
Hrh2 (Histamine H2 receptor): listed by NicheNet v1; predicted
Hrh3 (Histamine H3 receptor): listed by NicheNet v1; predicted
Hrh4 (Histamine H4 receptor): listed by NicheNet v1; predicted
Htr1a (5-hydroxytryptamine receptor 1A): listed by NicheNet v1; predicted
Htr1b (5-hydroxytryptamine receptor 1B): listed by NicheNet v1; predicted
Htr1d (5-hydroxytryptamine receptor 1D): listed by NicheNet v1; predicted
Htr1f (5-hydroxytryptamine receptor 1F): listed by NicheNet v1; predicted
Htr4 (5-hydroxytryptamine receptor 4): listed by NicheNet v1; predicted
Htr5a (5-hydroxytryptamine receptor 5A): listed by NicheNet v1; predicted
Htr6 (5-hydroxytryptamine receptor 6): listed by NicheNet v1; predicted
Htr7 (5-hydroxytryptamine receptor 7): listed by NicheNet v1; predicted
Lhcgr (Lutropin-choriogonadotropic hormone receptor): listed by NicheNet v1; predicted
Lpar1 (Lysophosphatidic acid receptor 1): listed by NicheNet v1; predicted
Lpar2 (Lysophosphatidic acid receptor 2): listed by NicheNet v1; predicted
Lpar3 (Lysophosphatidic acid receptor 3): listed by NicheNet v1; predicted
Lpar5 (Lysophosphatidic acid receptor 5): listed by NicheNet v1; predicted
Mc1r (Melanocyte-stimulating hormone receptor): listed by NicheNet v1; predicted
Mc2r (Adrenocorticotropic hormone receptor): listed by NicheNet v1; predicted
Mc3r (Melanocortin receptor 3): listed by NicheNet v1; predicted
Mc4r (Melanocortin receptor 4): listed by NicheNet v1; predicted
Mc5r (Melanocortin receptor 5): listed by NicheNet v1; predicted
Mchr1 (Melanin-concentrating hormone receptor 1): listed by NicheNet v1; predicted
Mtnr1b (Melatonin receptor type 1B): listed by NicheNet v1; predicted
Nmur1 (Neuromedin-U receptor 1): listed by NicheNet v1; predicted
Nmur2 (Neuromedin-U receptor 2): listed by NicheNet v1; predicted
Npbwr1 (Neuropeptides B/W receptor type 1): listed by NicheNet v1; predicted
Npsr1 (Neuropeptide S receptor): listed by NicheNet v1; predicted
Npy1r (Neuropeptide Y receptor type 1): listed by NicheNet v1; predicted
Npy2r (Neuropeptide Y receptor type 2): listed by NicheNet v1; predicted
Npy4r (Neuropeptide Y receptor type 4): listed by NicheNet v1; predicted
Npy5r (Neuropeptide Y receptor type 5): listed by NicheNet v1; predicted
Oprd1 (Delta-type opioid receptor): listed by NicheNet v1; predicted
Oprk1 (Kappa-type opioid receptor): listed by NicheNet v1; predicted
Oprl1 (Nociceptin receptor): listed by NicheNet v1; predicted
Oprm1 (Mu-type opioid receptor): listed by NicheNet v1; predicted
Oxgr1 (2-oxoglutarate receptor 1): listed by NicheNet v1; predicted
P2ry12 (P2Y purinoceptor 12): listed by NicheNet v1; predicted
P2ry13 (P2Y purinoceptor 13): listed by NicheNet v1; predicted
P2ry14 (P2Y purinoceptor 14): listed by NicheNet v1; predicted
P2ry4 (P2Y purinoceptor 4): listed by NicheNet v1; predicted
Ptgdr (Prostaglandin D2 receptor): listed by NicheNet v1; predicted
Ptgdr2 (Prostaglandin D2 receptor 2): listed by NicheNet v1; predicted
Ptger2 (Prostaglandin E2 receptor EP2 subtype): listed by NicheNet v1; predicted
Ptger3 (Prostaglandin E2 receptor EP3 subtype): listed by NicheNet v1; predicted
Ptger4 (Prostaglandin E2 receptor EP4 subtype): listed by NicheNet v1; predicted
Ptgir (Prostacyclin receptor): listed by NicheNet v1; predicted
Pth2r (Parathyroid hormone 2 receptor): listed by NicheNet v1; predicted
Ramp1 (Receptor activity-modifying protein 1): listed by NicheNet v1; predicted
S1pr1 (Sphingosine 1-phosphate receptor 1): listed by NicheNet v1; predicted
S1pr2 (Sphingosine 1-phosphate receptor 2): listed by NicheNet v1; predicted
S1pr3 (Sphingosine 1-phosphate receptor 3): listed by NicheNet v1; predicted
S1pr4 (Sphingosine 1-phosphate receptor 4): listed by NicheNet v1; predicted
S1pr5 (Sphingosine 1-phosphate receptor 5): listed by NicheNet v1; predicted
Sctr (Secretin receptor): listed by NicheNet v1; predicted
Sstr1 (Somatostatin receptor type 1): listed by NicheNet v1; predicted
Sstr2 (Somatostatin receptor type 2): listed by NicheNet v1; predicted
Sstr3 (Somatostatin receptor type 3): listed by NicheNet v1; predicted
Sstr4 (Somatostatin receptor type 4): listed by NicheNet v1; predicted
Sstr5 (Somatostatin receptor type 5): listed by NicheNet v1; predicted
Sucnr1 (Succinate receptor 1): listed by NicheNet v1; predicted
Taar1 (Trace amine-associated receptor 1): listed by NicheNet v1; predicted
Tas2r108: listed by NicheNet v1; predicted
Tas2r114 (Taste receptor type 2 member 114): listed by NicheNet v1; predicted
Tas2r118: listed by NicheNet v1; predicted
Tas2r119 (Taste receptor type 2 member 119): listed by NicheNet v1; predicted
Tas2r120 (Taste receptor type 2 member 120): listed by NicheNet v1; predicted
Tas2r121: listed by NicheNet v1; predicted
Tas2r126: listed by NicheNet v1; predicted
Tas2r130: listed by NicheNet v1; predicted
Tas2r135 (Taste receptor type 2 member 135): listed by NicheNet v1; predicted
Tas2r136 (Taste receptor type 2 member 136): listed by NicheNet v1; predicted
Tas2r137: listed by NicheNet v1; predicted
Tas2r138: listed by NicheNet v1; predicted
Tas2r139: listed by NicheNet v1; predicted
Tas2r140 (Taste receptor type 2 member 140): listed by NicheNet v1; predicted
Tas2r144: listed by NicheNet v1; predicted
Vipr2 (Vasoactive intestinal polypeptide receptor 2): listed by NicheNet v1; predicted